A lipid-related gene of Drosophila melanogaster (LIPID MAPS Proteome Database).

EC Number: 1.17.1.4
Catalytic Activity: Hypoxanthine + NAD(+) + H(2)O = xanthine + NADH.
Catalytic Activity: Xanthine + NAD(+) + H(2)O = urate + NADH.
Cofactor: Name=[2Fe-2S] cluster; Xref=ChEBI:CHEBI:49601; Evidence={ECO:0000250}; Note=Binds 2 [2Fe-2S] clusters. {ECO:0000250};
Cofactor: Name=FAD; Xref=ChEBI:CHEBI:57692; Evidence={ECO:0000250};
Cofactor: Name=Mo-molybdopterin; Xref=ChEBI:CHEBI:71302; Evidence={ECO:0000250}; Note=Binds 1 Mo-molybdopterin (Mo-MPT) cofactor per subunit. {ECO:0000250};
Function: Key enzyme in purine degradation. Catalyzes the oxidation of hypoxanthine to xanthine. Catalyzes the oxidation of xanthine to uric acid (By similarity). {ECO:0000250}.
Similarity: Belongs to the xanthine dehydrogenase family. {ECO:0000305}.
Similarity: Contains 1 2Fe-2S ferredoxin-type domain. {ECO:0000255 PROSITE-ProRule:PRU00465}.
Similarity: Contains 1 FAD-binding PCMH-type domain. {ECO:0000255 PROSITE-ProRule:PRU00718}.
Subcellular Location: Peroxisome {ECO:0000250}.
Subunit: Homodimer. {ECO:0000250}.
KEGG pathways: Drug metabolism - other enzymes; Peroxisome; Purine metabolism
Reactome pathways: Purine catabolism
GO function: 2 iron, 2 sulfur cluster binding (ISS); electron carrier activity (IEA); flavin adenine dinucleotide binding (ISS); iron ion binding (IEA); molybdopterin cofactor binding (ISS); UDP-N-acetylmuramate dehydrogenase activity (IEA); xanthine dehydrogenase activity (ISS); xanthine oxidase activity (IEA)
GO process: arginine metabolic process (IMP); compound eye pigmentation (TAS); determination of adult lifespan (IMP); glycerophospholipid metabolic process (IMP); purine nucleobase metabolic process (IMP); pyrimidine nucleobase metabolic process (IMP); tryptophan metabolic process (IMP); xanthine catabolic process (ISS)
GO component: microtubule associated complex (IDA); peroxisome (IEA)
Domains: 2Fe-2S ferredoxin, iron-sulphur binding site; 2Fe-2S ferredoxin-type domain; Aldehyde oxidase/xanthine dehydrogenase; Aldehyde oxidase/xanthine dehydrogenase, a/b hammerhead; Aldehyde oxidase/xanthine dehydrogenase, molybdopterin binding; Beta-grasp domain; CO dehydrogenase flavoprotein, C-terminal; CO dehydrogenase flavoprotein-like, FAD-binding, subdomain 2; FAD-binding, type 2; FAD-binding, type 2, subdomain 1; Molybdopterin dehydrogenase, FAD-binding; Oxidoreductase, molybdopterin binding site; Xanthine dehydrogenase, small subunit; [2Fe-2S]-binding

Together, these records describe ry, rosy (Drosophila melanogaster).